FGFR3 (Homo sapiens): relations recorded in Comparative Toxicogenomics Database
Gene-to-gene relations here were derived automatically, often by joining two papers through a shared chemical. They need not mean that one gene acts on the other.

FGFR3 controls consumption of dicarboxylic acid [PMID 11879084].
FGFR3 has its expression controlled by ESR2 [PMID 20404318]; INS [PMID 28628672]; NOG [PMID 27188386]; PIK3CA [PMID 20453058]; PPARA [PMID 19710929]; TGFB1 [PMID 30165855].
FGFR3 is affected by 1-chloro-2,4-dinitrobenzene; 17alpha-ethynylestradiol [PMID 18936297, 20170705]; 17beta-estradiol [PMID 14602803, 20404318, 30165855]; 2,3,7,8-tetrachlorodibenzodioxine [PMID 36370075]; 3-isobutyl-1-methyl-7H-xanthine [PMID 28628672]; 4,4'-sulfonyldiphenol [PMID 25912373, 28628672]; Aflatoxin B2 alpha [PMID 30157460]; Arsenic [PMID 25304211, 32525701]; Copper [PMID 30911355]; Delta(9)-tetrahydrocannabinol [PMID 29691375]; FR900359 [PMID 37730182]; Licochalcone B [PMID 33647349]; N(alpha)-methyl-L-tryptophan [PMID 31054353]; PD173074 [PMID 15029211]; Rosiglitazone [PMID 25572481]; SU5402 [PMID 14871245, 15029211, 15514005, 16091734]; Silver [PMID 26014281]; acrylamide [PMID 32763439]; aflatoxin B1 [PMID 27153756]; all-trans-retinoic acid [PMID 7680553, 20530235, 23830798]; antimonite [PMID 32076005]; arachidonic acid [PMID 16704987]; arsenite(3-) [PMID 32076005]; benzo[a]pyrene [PMID 22316170, 26001963, 26238291, 27901495]; bis(2-chloroethyl) sulfide [PMID 16173061, 16377760].
FGFR3 is affected by bisphenol A [PMID 20170705, 28628672, 30903817, 31601247]; butan-1-ol [PMID 29432896]; butanal [PMID 26079696]; caffeine [PMID 35688186]; chelator [PMID 30911355]; cisplatin [PMID 12066199, 27392435]; copper(II) sulfate [PMID 19549813]; cyclosporin A [PMID 20106945, 25562108, 27989131]; dexamethasone [PMID 28628672]; diallyl disulfide [PMID 36758788]; diazinon [PMID 22964155]; dorsomorphin [PMID 27188386]; endosulfan [PMID 29391264, 30090376]; entinostat [PMID 26272509, 27188386]; ethanol [PMID 29432896]; genistein [PMID 22228119]; gossypol [PMID 19825521]; hydrogen chloride [PMID 15046208]; hydroquinone [PMID 31256213]; hydroquinone O-beta-D-glucopyranoside [PMID 17103032]; imatinib methanesulfonate [PMID 14562121]; indometacin [PMID 28628672]; isobutanol [PMID 29432896]; isotretinoin [PMID 20436886]; kojic acid [PMID 16595896].
FGFR3 is affected by lead(0) [PMID 28903495]; lenalidomide [PMID 30834740]; masitinib [PMID 19789626]; methylmercury chloride [PMID 23179753, 26272509, 27188386]; midostaurin [PMID 16091734]; panobinostat [PMID 26272509, 27188386]; paracetamol [PMID 22230336, 33387578]; pirinixic acid [PMID 19710929]; pomalidomide [PMID 30834740]; ponatinib [PMID 19878872, 21561767, 22238366]; quercetin [PMID 21632981]; silicon dioxide [PMID 25895662]; silver molecular entity [PMID 29703973]; sodium arsenite [PMID 29301061, 29361514, 34032870, 35314868]; sulforaphane [PMID 31838189]; tanespimycin [PMID 16061882]; temozolomide [PMID 31758290]; thalidomide [PMID 30834740]; triacsin C [PMID 16704987]; trichostatin A [PMID 26272509, 27188386]; urethane [PMID 28818685]; valproic acid [PMID 19101580, 23179753, 24935251, 25192806, 25979313, 27188386 and 1 more]; vorinostat [PMID 27188386]; zoledronic acid [PMID 19825521, 24714768].